Organism: Bacillus clausii KSM-K16
Source: RegPrecise 3
Regulator type: Transcription factor
Regulation mode: activator
Size: 5 genes in 1 operons
Method: comparative genomics reconstruction; positions are relative to the first gene's start codon

Regulated operons:
Operon bcd-lpdV-bkdAA-bkdAB-bkdB
  Site: TGCAAAAATATGCA at -150 (score 4.9)
  bcd (ABC2453): Leucine dehydrogenase (EC 1.4.1.9)
  lpdV (ABC2452): Branched-chain alpha-keto acid dehydrogenase E3 subunit (dihydrolipoamide dehydrogenase)
  bkdAA (ABC2451): Branched-chain alpha-keto acid dehydrogenase E1 subunit (2-oxoisovalerate dehydrogenase alpha subunit)
  bkdAB (ABC2450): Branched-chain alpha-keto acid dehydrogenase E1 subunit (2-oxoisovalerate dehydrogenase beta subunit)
  bkdB (ABC2449): Branched-chain alpha-keto acid dehydrogenase E2 subunit (lipoamide acyltransferase)

Regulon: BkdR regulon
Biological process: Branched-chain amino acid degradation
Regulator family: Fis
Regulator locus tag: ABC2454
Regulog: BkdR - Bacillales
